EC 3.5.1.126: oxamate amidohydrolase (BRENDA)
Reaction: oxamate + H2O = oxalate + ammonia
Class: Hydrolases > Acting on carbon-nitrogen bonds, other than peptide bonds > In linear amides
Synonyms: HpxW, KPN_01768

Protein:
- hpxW (A6T9C8); Klebsiella pneumoniae subsp. pneumoniae, Klebsiella pneumoniae subsp. pneumoniae ATCC 700721 [Hicks 2016, Guzman 2013]

Natural substrates and products:
- oxamate + H2O -> oxalate + ammonia; Klebsiella pneumoniae subsp. pneumoniae, Klebsiella pneumoniae subsp. pneumoniae ATCC 700721 [Hicks 2016]

kcat:
- 5.5 s-1 for oxamate (pH 8.5, 22°C); Klebsiella pneumoniae subsp. pneumoniae [Hicks 2016]

kcat/KM:
- 1.159 mM-1 s-1 for oxamate (pH 8.5, 22°C); Klebsiella pneumoniae subsp. pneumoniae [Hicks 2016]

Expression:
- up-regulated (gene hpxU encodes a repressor that mediates the regulation of the hpxWYXZ cluster. Nitrogen limitation results in weak repression of repressor HpxU expression and weak activation of HpxW expression. The addition of allantoin or allantoate to nitrogen-limiting cultures does not significantly modify HpxW expression, but presence of oxamate leads to 50% increase in expression); Klebsiella pneumoniae subsp. pneumoniae [Guzman 2013]

Post-translational modification:
- proteolytic modification (protein autoprocessed from an inactive precursor to form a heterodimer, resulting in a 35.5 kDa alpha subunit and a 20 kDa beta subunit); Klebsiella pneumoniae subsp. pneumoniae [Hicks 2016]

Variants:
- S360A (mutant is able to autoprocess, but is catalytically inactive); Klebsiella pneumoniae subsp. pneumoniae [Hicks 2016]
- T342A (mutant does not autoprocess into a mature heterodimer and is inactive); Klebsiella pneumoniae subsp. pneumoniae [Hicks 2016]

Subunits:
- x * 55000, precursor protein, x *35500, alpha subunit, x * 20000, beta subunit, SDS-PAGE; Klebsiella pneumoniae subsp. pneumoniae [Hicks 2016]

Molecular weight:
- 20000 Da; Klebsiella pneumoniae subsp. pneumoniae [Hicks 2016]
- 55000 Da; Klebsiella pneumoniae subsp. pneumoniae [Hicks 2016]

Crystal structure:
- to 2.9 A resolution. This active site is located in a solvent-exposed cleft with nonpolar amino acids lining the binding cleft, including Met423, Gly424 and Gly425. Other amino acids in the active site are Thr342, Ser360, Tyr362 and Leu405; Klebsiella pneumoniae subsp. pneumoniae [Hicks 2016]

Cloning:
- expression in Escherichia coli; Klebsiella pneumoniae subsp. pneumoniae [Hicks 2016]

Names used:
- HpxW; Klebsiella pneumoniae subsp. pneumoniae [Hicks 2016, Guzman 2013]
- KPN_01768; Klebsiella pneumoniae subsp. pneumoniae [Hicks 2016, Guzman 2013]

References:
[Hicks 2016] Hicks, K.A.; Ealick, S.E. Biochemical and structural characterization of Klebsiella pneumoniae oxamate amidohydrolase in the uric acid degradation pathway (2016), Acta Crystallogr. Sect. D, 72, 808-816.
[Guzman 2013] Guzman, K.; Campos, E.; Aguilera, L.; Toloza, L.; Gimenez, R.; Aguilar, J.; Baldoma, L.; Badia, J. Characterization of the gene cluster involved in allantoate catabolism and its transcriptional regulation by the RpiR-type repressor HpxU in Klebsiella pneumoniae (2013), Int. Microbiol., 16, 165-176.